AKT(PKB)-Bad signaling ( Insulin receptor signaling )
Source: INOH, through Pathway Commons. Organism: Homo sapiens.
Genes (8): BAD, SFN, YWHAB, YWHAE, YWHAG, YWHAH, YWHAQ, YWHAZ
These relations were computed from reaction records, so a cited paper may support only one of the underlying steps. Where INOH names a whole class, such as kinases, every member is listed, tested or not.

Binary relations derived from the pathway's reactions:
- Found in complexes with one another: BAD, SFN [PMID 17604717].
- Found in complexes with one another: BAD, YWHAB [PMID 17604717].
- Found in complexes with one another: BAD, YWHAE [PMID 17604717].
- Found in complexes with one another: BAD, YWHAG [PMID 17604717].
- Found in complexes with one another: BAD, YWHAH [PMID 17604717].
- Found in complexes with one another: BAD, YWHAQ [PMID 15996891, 17604717].
- Found in complexes with one another: BAD, YWHAZ [PMID 17604717].